Curated chemical-gene interactions, Comparative Toxicogenomics Database
Organism: Danio rerio

Interactions in context:
- the compound inhibits the reaction [[6-fluorotestosterone co-treated with Norgestrel] binds to and results in increased activity of AR protein] (PMID 33049310)
- the compound binds to and results in increased activity of ESR1 protein (PMID 33049310)
- the compound binds to and results in increased activity of ESR2A protein (PMID 33049310)
- the compound binds to and results in increased activity of ESR2B protein (PMID 33049310)
- the compound binds to and results in increased activity of THRB protein (PMID 33049310)

Effects on cell and tissue processes:
- the compound results in increased chemosensory behavior (PMID 29499247)
- the compound results in decreased embryonic morphogenesis, in Embryo, Nonmammalian (PMID 27492224)
- the compound results in increased positive regulation of locomotion involved in locomotory behavior (PMID 29499247)

Compound: chrysin (MeSH C043561)
